Drug group: Pridopidine
KEGG drug group DG01325

Members
* D09953  Pridopidine (USAN/INN)
* D09954  Pridopidine hydrochloride (USAN)
